Curated chemical-gene interactions, Comparative Toxicogenomics Database
Organism: Mus musculus

Interactions in context:
- [APP protein mutant form co-treated with PSEN1 protein mutant form] results in decreased abundance of the compound (PMID 39172838)
- IDO1 protein affects the reaction [[APP protein mutant form co-treated with PSEN1 protein mutant form] results in decreased abundance of the compound] (PMID 39172838)
- PF-06840003 inhibits the reaction [[APP protein mutant form co-treated with PSEN1 protein mutant form] results in decreased abundance of the compound] (PMID 39172838)
- [Enzyme Inhibitors results in decreased activity of FBP1 protein] which results in decreased abundance of the compound (PMID 31974165)
- [Fluoxetine results in decreased expression of G6PC1 protein] which results in increased abundance of the compound (PMID 33179799)
- GPD2 protein inhibits the reaction [Dihydroxyacetone results in increased abundance of the compound] (PMID 31974165)
- GPD2 protein inhibits the reaction [Glucose results in increased abundance of the compound] (PMID 31974165)
- GPD2 protein inhibits the reaction [Glycerol results in increased abundance of the compound] (PMID 31974165)
- [amyloid beta-protein (1-42) binds to MAPT protein] which results in decreased abundance of the compound (PMID 39172838)
- PF-06840003 inhibits the reaction [[amyloid beta-protein (1-42) binds to MAPT protein] which results in decreased abundance of the compound] (PMID 39172838)
- [Glycerol co-treated with Succinic Acid co-treated with the compound co-treated with Pantothenic Acid co-treated with Niacinamide] results in increased expression of NR4A1 mRNA (PMID 20505214)
- PFKFB1 gene mutant form inhibits the reaction [Metformin results in decreased abundance of the compound metabolite] (PMID 31974165)
- PFKFB1 gene mutant form results in increased abundance of the compound (PMID 31974165)
- [[PRKAA1 gene co-treated with PRKAA2 gene] affects the susceptibility to 4-hydroxy-3-(4-(2-hydroxyphenyl)phenyl)-6-oxo-7H-thieno(2,3-b)pyridine-5-carbonitrile] which results in increased abundance of the compound (PMID 31974165)
- [[PRKAA1 gene mutant form co-treated with PRKAA2 gene mutant form] affects the susceptibility to [Glucose co-treated with S 4048]] which results in increased abundance of the compound (PMID 31974165)
- [[PRKAA1 gene mutant form co-treated with PRKAA2 gene mutant form] affects the susceptibility to Metformin] which results in increased abundance of the compound (PMID 31974165)

Effects on cell and tissue processes:
- [4-hydroxy-3-(4-(2-hydroxyphenyl)phenyl)-6-oxo-7H-thieno(2,3-b)pyridine-5-carbonitrile results in decreased glucose 6-phosphate metabolic process] which results in decreased abundance of the compound, in Liver, Hepatocytes, Cells, Cultured (PMID 31974165)
- Ammonium Chloride inhibits the reaction [[[Glucose co-treated with S 4048] results in increased glucose 6-phosphate metabolic process] which results in increased abundance of the compound], in Liver, Hepatocytes, Cells, Cultured (PMID 31974165)
- [Dihydroxyacetone results in increased glucose 6-phosphate metabolic process] which results in increased abundance of the compound, in Liver, Hepatocytes, Cells, Cultured (PMID 31974165)
- [Doxorubicin affects glucose 6-phosphate metabolic process] which results in decreased abundance of the compound, in Heart (PMID 36100043)
- [[Glucose co-treated with S 4048] affects glucose 6-phosphate metabolic process] which results in increased abundance of the compound, in Liver, Hepatocytes, Cells, Cultured (PMID 31974165)
- [Glucose results in increased glucose 6-phosphate metabolic process] which results in increased abundance of the compound, in Liver, Hepatocytes, Cells, Cultured (PMID 31974165)
- Mannoheptulose inhibits the reaction [[Metformin results in increased glucose 6-phosphate metabolic process] which results in increased abundance of the compound], in Liver, Hepatocytes, Cells, Cultured (PMID 31974165)
- Metformin inhibits the reaction [[[Glucose co-treated with S 4048] results in increased glucose 6-phosphate metabolic process] which results in increased abundance of the compound], in Liver, Hepatocytes, Cells, Cultured (PMID 31974165)
- Metformin inhibits the reaction [[Glucose results in increased glucose 6-phosphate metabolic process] which results in increased abundance of the compound], in Liver, Hepatocytes, Cells, Cultured (PMID 31974165)
- Metformin inhibits the reaction [[RO-28-0450 results in increased glucose 6-phosphate metabolic process] which results in increased abundance of the compound], in Liver, Hepatocytes, Cells, Cultured (PMID 31974165)
- [Metformin results in increased glucose 6-phosphate metabolic process] which results in decreased abundance of the compound, in Liver, Hepatocytes, Cells, Cultured (PMID 31974165)
- [rhein results in increased glucose 6-phosphate metabolic process] which results in decreased abundance of the compound, in Liver, Hepatocytes, Cells, Cultured (PMID 31974165)
- [RO-28-0450 results in increased glucose 6-phosphate metabolic process] which results in increased abundance of the compound, in Liver, Hepatocytes, Cells, Cultured (PMID 31974165)
- [S 4048 results in decreased glucose 6-phosphate metabolic process] which results in increased abundance of the compound, in Liver, Hepatocytes, Cells, Cultured (PMID 31974165)
- [Xylitol results in increased glucose 6-phosphate metabolic process] which results in increased abundance of the compound, in Liver, Hepatocytes, Cells, Cultured (PMID 31974165)
- celastrol inhibits the reaction [[Dietary Fats affects glycolytic process] which results in decreased abundance of the compound], in Quadriceps Muscle (PMID 35679966)
- [Dietary Fats affects glycolytic process] which results in decreased abundance of the compound, in Quadriceps Muscle (PMID 35679966)
- [Glucose results in increased glycolytic process through glucose-6-phosphate] which results in increased abundance of the compound, in Liver, Hepatocytes, Cells, Cultured (PMID 31974165)
- [[Aurintricarboxylic Acid results in increased negative regulation of hexokinase activity] which results in decreased phosphofructokinase activity] which results in increased abundance of the compound, in Liver, Hepatocytes, Cells, Cultured (PMID 31974165)
- [Glucose results in increased positive regulation of glycolytic process] which results in increased abundance of the compound metabolite, in Liver, Hepatocytes, Cells, Cultured (PMID 31974165)
- [aristolochic acid I affects regulation of primary metabolic process] which results in decreased abundance of the compound, in Testis (PMID 31009690)

Compound: Glucose-6-Phosphate (MeSH D019298)
